EC 3.4.11.1, leucyl aminopeptidase (SABIO-RK enzyme)
Other names: leucine aminopeptidase; leucyl peptidase; peptidase S; cytosol aminopeptidase; cathepsin III; L-leucine aminopeptidase; leucinaminopeptidase; leucinamide aminopeptidase; FTBL proteins; proteinates FTBL; aminopeptidase II; aminopeptidase III; aminopeptidase I
Class: Hydrolases > Acting on peptide bonds (peptide hydrolases) > Aminopeptidases

Reactions measured:
- H2O + L-Cysteinylglycine <-> Glycine + L-Cysteine
- H2O + L-Leucylglycine <-> Glycine + L-Leucine
- H2O + Met-Gly <-> Glycine + L-Methionine
- H2O + Ser-Gly <-> Glycine + L-Serine
- H2O + L-Leucinyl-p-nitroanilide <-> L-Leucine + 4-Nitroaniline
- H2O + Cys-Leu <-> L-Leucine + L-Cysteine
- H2O + Leu-Cys <-> L-Leucine + L-Cysteine
- H2O + Glycyl-leucine <-> Glycine + L-Leucine
- H2O + Arg-Leu <-> L-Leucine + Arginine
- H2O + Leu-Leu <-> 2 L-Leucine
- H2O + Gly-Gly <-> 2 Glycine
- H2O + Arg-Gly <-> Glycine + Arginine
- H2O + Arg-Gly-Phe <-> Arginine + Gly-Phe
- H2O + Arg-Gly-Asp <-> Arginine + Glycyl-L-aspartate
- H2O + Leu-Gly-Gly <-> Leucine + Gly-Gly
- H2O + Leu-p-nitroanilide <-> 4-Nitroaniline + Leucine
- H2O + Leu-Tyr <-> L-Leucine + L-Tyrosine
- H2O + Met-Leu-Gly <-> L-Methionine + L-Leucylglycine
- H2O + L-Leucyl-beta-naphthylamide <-> L-Leucine + 2-Naphthylamine
- H2O + L-Alanylglycine <-> Glycine + L-Alanine
- H2O + Leu-Gly-Gly <-> L-Leucine + Gly-Gly
- H2O + L-Leucinamide <-> L-Leucine + NH3
- H2O + Arg-4-methylcoumaryl-7-amide <-> L-Arginine + 7-Amino-4-methylcoumarin